MNXR205171: reaction in the MetaNetX namespace

Reaction: Fatty-Acid-Ld-Sm-Pool (MNXM1563679) + sphinganine (MNXM733692) = dihydroceramide (MNXM1563953) + H2O (WATER)
Not balanced or not checked.
Compounds:
- Fatty-Acid-Ld-Sm-Pool (MNXM1563679; vmhM:HC02070), CHO2*, charge 0, SMILES [*]C(=O)O
- sphinganine (MNXM733692; chebi:57817), C18H40NO2, charge 1, SMILES CCCCCCCCCCCCCCC[C@@H](O)[C@@H]([NH3+])CO
- dihydroceramide (MNXM1563953; vmhM:dhcrm_hs), C19H38NO3*, charge 0, SMILES [*]C(=O)N[C@@H](CO)[C@H](O)CCCCCCCCCCCCCCC
- H2O (WATER; mnx:WATER), H2O, charge 0, SMILES [H]O[H]

The same reaction in each source database:
- VMH HMR_0753: Water + h + dihydroceramide => sphinganine(1+) + Fatty-Acid-Ld-Sm-Pool
